# Phospholipase A2 inhibitor
Organism: Homo sapiens
Source: UniProt keyword, keyword

Members (3):
ANXA1, ANXA3, SCGB1A1